Reaction: CMP + 1-Phosphatidyl-D-myo-inositol (1-(9Z)-octadecenoyl,2-hexadecanoyl, 18:1(9Z)/16:0) = myo-inositol + CDP-1-(11Z)-octadecenoyl,2-hexadecanoyl-sn-glycerol
Not balanced or not checked.

The same reaction in each source database:
- BiGG: CMP C9H12N3O8P + 2 H+ + 1-Phosphatidyl-D-myo-inositol (1-(9Z)-octadecenoyl,2-hexadecanoyl, 18:1(9Z)/16:0) = Myo-Inositol + CDP-1-(11Z)-octadecenoyl,2-hexadecanoyl-sn-glycerol
- ModelSEED: L-Inositol + CDP-1-(11Z)-octadecenoyl,2-hexadecanoyl-sn-glycerol = CMP + 2 H+ + 1-Phosphatidyl-D-myo-inositol (1-(9Z)-octadecenoyl,2-hexadecanoyl, 18:1(9Z)/16:0)

Names: CDP-diacylglycerol: myo-inositol 3-phosphatidyltransferase (18:1(9Z)/16:0); R_CDIPT1819Z160

Source identifiers: BiGG CDIPT1819Z160, ModelSEED rxn35156
MetaNetX MNXR190794
